Pathway figure: Molecular pathways and copy number alterations associated with sacral chordomas
Paper: Sacral chordomas: surgical management, reconstruction, and translational advances: a systematic review. Vivek Sanker, et al. J Spine Surg. 2026 Feb 26;12(3). PMC13063029, F4
Possible Homo sapiens genes, matched automatically to the figure's text: RET, PTEN, TSC1, MTOR, EGFR, LYST, MGMT

Caption: Molecular pathways and copy number alterations associated with sacral chordomas. The diagram illustrates key signaling cascades including TBXT/Brachyury gene expression, RTK, PI3K/AKT/mTOR pathway activation, EGFR and PDGFR signaling, and chromatin remodeling gene alterations that represent potential therapeutic targets. EGF, epidermal growth factor; EGFR, epidermal growth factor receptor; GPCR, G-protein-coupled receptor; IGF1R, insulin-like growth factor 1 receptor; PDGFR, platelet-derived growth factor receptor; RTK, receptor tyrosine kinase; TBXT, T-box transcription factor T; VEGF, vascular endothelial growth factor; wtEGFR, wild-type epidermal growth factor receptor
